The Small Oligomeric Nitrate/Nitrite Uptake Transporter (NrtS) Family (TC 9.A.74)

Transporter Classification Database family. Class 9: Incompletely Characterized Transport Systems; subclass 9.A: Recognized transporters of unknown biochemical mechanism. 11 transport systems.

9.A.74.1.1  Heteromeric nitrate/nitrite transporter of two subunits, NrtS1 and NrtS2, of 92 and 84 aas, both with 2 TMSs. Probably forms a homohexameric transporter with a Km for nitrate of 0.5 mM, but the individual subunits have a Km of >3 mM (Maeda et al. 2019).
Example: NrtS1/NrtS2 of Synechococcus sp.
Substrates: nitrite, nitrate
Proteins: WP_012305646.1 - MULTISPECIES: hypothetical protein - Synechococcus - 2 TMS; ACA98023.1 - conserved hypothetical protein - Synechococcus sp. PCC 7002 - 2 TMS

9.A.74.1.2  NrtS homologue of 72 aas and 2 TMSs, shown to transport nitrate with a Km of 0.5 mM (Maeda et al. 2019).
Example: NrtS of Marinomonas mediterranea
Substrates: nitrite, nitrate
Protein: WP_013662962.1 - hypothetical protein - Marinomonas mediterranea - 2 TMS

9.A.74.1.3  NrtS homologue of 96 aas and 2 TMSs (Maeda et al. 2019).
Example: NrtS of Mycobacterium tuberculosis
Substrates: nitrate
Protein: WP_077585451.1 - hypothetical protein - Mycobacterium tuberculosis - 2 TMS

9.A.74.1.4  Uncharacterized NrtS homologue of 118 aas and 2 TMSs
Example: UP of marine Group II euryarchaeote
Protein: RUA00067.1 - hypothetical protein DSY88_11645 - Marine Group II euryarchaeote - 2 TMS

9.A.74.1.5  Uncharacterized protein of 74 aas and 2 TMSs.
Example: UP of Rhodopirellula islandica
Protein: WP_047812997.1 - hypothetical protein - Rhodopirellula islandica - 2 TMS

9.A.74.1.6  Uncharacterized protein of 345 aas and 2 N-terminal TMSs where the 2 TMSs are homologous to NrtS homologues and the hydropilic extention is homologous to methylated chemotaxis proteins (MCPs). Other proteins in the NCBI protein database have the same domain structure.
Example: UP of Psychromonas ossibalaenae
Protein: WP_019614130.1 - hypothetical protein - Psychromonas ossibalaenae

9.A.74.1.7  Uncharacterized protein of 85 aas and 2 TMSs.
Example: UP of Lacunisphaera limnophila
Protein: WP_069963248.1 - hypothetical protein - Lacunisphaera limnophila - 1 TMS

9.A.74.1.8  Uncharacterized protein with an N-terminal 2 TMSs homologous to NrtS and a C-terminal hydrophilic domain annotated as a class I SAM-dependent methyltransferase.
Example: UP of Amycolatopsis palatopharyngis
Protein: WP_116040566.1 - class I SAM-dependent methyltransferase - Amycolatopsis palatopharyngis - 2 TMS

9.A.74.1.10  Uncharacterized protein of 81 aas and 2 TMSs.
Example: UP of Rhodanobacter denitrificans
Protein: WP_100224906.1 - hypothetical protein - Rhodanobacter denitrificans - 2 TMS

9.A.74.1.11  Uncharacterized protein of 92 aas and 2 TMSs
Example: UP of Mycobacterium tuberculosis
Protein: CNG70839.1 - Uncharacterised protein - Mycobacterium tuberculosis - 2 TMS

9.A.74.1.12  Uncharacterized protein of 96 aas and 2 probable TMSs
Example: UP of Methyloprofundus sedimenti
Protein: WP_080522085.1 - hypothetical protein - Methyloprofundus sedimenti - 1 TMS